Lipoprotein biosynthesis (diacylglyceryl transfer) in Enterococcus faecalis (strain ATCC 700802 / V583)

Class: Protein modification

Member: Phosphatidylglycerol--prolipoprotein diacylglyceryl transferase, gene lgt (EF_1748), UniProt Q834C0, EC 2.5.1.145
  L-cysteinyl-[prolipoprotein] + a 1,2-diacyl-sn-glycero-3-phospho-(1'-sn-glycerol) = an S-1,2-diacyl-sn-glyceryl-L-cysteinyl-[prolipoprotein] + sn-glycerol 1-phosphate + H(+) [RHEA:56712]
  Location: Cell membrane; Multi-pass membrane protein
  Evidence for the pathway: by sequence model
